Pathway figure: Protein kinase D1 is essential for MyD88-dependent TLR signaling pathway
Paper: Protein kinase D1 is essential for MyD88-dependent TLR signaling pathway. Jeoung-Eun Park, et al. J Immunol. ;182(10):6316-6327. PMC2683622, F9
Automatic matches of the figure's words to Homo sapiens gene names (unchecked): IRAK4, PKD1, IRAK1, TRAF6, MYD88, TRAF3
Automatic matches of the figure's words to Mus musculus gene names (unchecked): Irak4, Pkd1, Irak1, Traf6, Myd88, Traf3

Caption: Ligand-bound TLR recruits MyD88. TLR-bound MyD88 interacts with several proteins including IRFs, TRAF3, IRAK4 and IRAK1. On one hand, activated IRFs and TRAF3 initiates signaling cascades that lead to production of type I IFNs. One the other hand, IRAK1 is activated by IRAK4 in the TLR/MyD88/IRAK receptor complex. Subsequently, PKD1 is recruited to the TLR/MyD88 receptor complex by interacting with IRAK4 and IRAK1 and then activated by IRAKs. IRAK1-bound activated PKD1 leaves the TLR/MyD88 receptor complex and binds to TRAF6, which allows TRAF6 to interact with IRAK1, and leads to the ubiquitination of TRAF6. Ubiquitinated TRAF6 leads to the activation of TAK1, which in turn activates signaling cascades that lead to activation of MAPKs and NF-κB, and subsequent production of pro- inflammatory cytokines and chemokines.
